# (3S)-2,3-epoxy-2,3-dihydrosqualene mutase (cyclizing, achilleol-B-forming)
KEGG reaction R09908

## Equation
(S)-2,3-Epoxysqualene <=> Achilleol B

## Compounds
* (S)-2,3-Epoxysqualene (C01054, C30H50O)
* Achilleol B (C20187, C30H50O)

## Substrate-product pairs
* (S)-2,3-Epoxysqualene / Achilleol B (RC02710)

## Pathways
* Sesquiterpenoid and triterpenoid biosynthesis (map00909)

## Enzymes
* achilleol B synthase (EC 5.4.99.48)

## Orthologs
* achilleol B synthase (OSC6, K19011)

## Cross-references
* RHEA: 31858
